LAMC3 mutation
KEGG variant 10319v1, Homo sapiens
Type: Loss of function
Gene: LAMC3  laminin subunit gamma-3 precursor

[Variations]
- mutations; OmimVar: 604349

[Networks]
- Integrin signaling (nt06548)

[Diseases]
- Occipital cortical malformation (H02501)

[References]
- Barak T et al. Recessive LAMC3 mutations cause malformations of occipital cortical development. Nat Genet 43:590-4 (2011) doi:10.1038/ng.836
